EC 3.4.21.88: Repressor LexA (BRENDA) (part 1 of 2)
Reaction: Hydrolysis of Ala84-/-Gly bond in repressor LexA
Class: Hydrolases > Acting on peptide bonds (peptidases) > Serine endopeptidases
Synonyms: Cg2114, LexA, LexA protein, LexA repressor, LexA transcriptional repressor, SOS regulatory protein dinR

Protein in Escherichia coli: studied in [Little 1994, Slilaty 1987, Horii 1981, Kim 1993, Relan 1997, Mohana-Borges 2000, Chattopadhyaya 2000, Chattopadhyaya 2004, Kornacker 1998, Kuhner 2004, Luo 2001, Garriga 1992, Sousa 2006, Giese 2008, Lee 2008, Shimoni 2009, Kamensek 2010, Butala 2011]; strains AB1157, MG1655, DM49 (lexA3) and ER2566 [Weel-Sneve 2008]; lexA (P0A7C2) [Zhang 2010]
Reaction and mechanism in Escherichia coli: Hydrolysis of Ala84-/-Gly bond in repressor LexA (oxyanion hole is formed by A84, S119, M118) [Luo 2001]
Natural substrates and products in Escherichia coli: RecA protein and single-stranded DNA are required for activity being attributed to a Ser/Lys dyad. The LexA protein represses the SOS regulon, which regulates the genes involved in DNA repair. In the presence of single-stranded DNA, the RecA protein interacts with repressor LexA, causing it to undergo an autocatalytic cleavage which disrupts the DNA-binding part of the repressor, and inactivates it. The consequent derepression of the SOS regulon leads to DNA repair [Little 1994]; LexA repressor coordinately controls about 20 unlinked genes comprising the bacterial SOS response, an inducible DNA repair system, these genes are necessary for functions as diverse as mutagenesis, DNA repair, recombionation, cell division, and prophage induction, SOS response is activated upon autoproteolysis of LexA repressor into its two separate domains [Relan 1997, Chattopadhyaya 2000]; interaction of enzyme with DNA motifs recA and yebG. Dissociation rate is 0.045 per s for recA and 0.13 per s for yebG with short-ranged binding potentials showing a stiff hydrogen-bonding network between protein and DNA [Kuhner 2004]; involved in SOS response to DNA damage through recA-lexA regulon [Garriga 1992]
Substrates and products in Escherichia coli: Repressor LexA + H2O -> LexA cleavage products [Little 1994, Horii 1981]; Repressor LexA + H2O -> LexA cleavage products (Ser-119 is a nucleophile and Lys-156 is an activator) [Slilaty 1987]; C-terminal fragment of lambda repressor cleaves the LexA substrate about as efficiently as does the lexA enzyme [Kim 1993]; Repressor LexA + H2O -> LexA cleavage products (intermolecular cleavage reaction in which the C-terminal fragment of LexA acts as an enzyme to cleave other molecules of LexA) [Kim 1993]; DNA + H2O -> DNA-loop + ? [Relan 1997, Mohana-Borges 2000, Chattopadhyaya 2000, Chattopadhyaya 2004, Kornacker 1998]; inhibits gene activation by the AraC protein [Kornacker 1998]; intact LexA dimerises by the carboxyterminal domain, and binds to DNA sequences via a helix-turn-helix in its amino-terminal domain. Upon self-cleavage between residues Ala84 and Gly85, LexA dissociates from its DNA targets (SOS boxes), causing the induction of the SOS regulon. Two distinct conformations of the LexA cleavage site region [Lee 2008]; RecA stimulates self-cleavage of a scissile peptide bond between Ala84 and Gly85, thereby de-activating LexA. RecA cannot induce self-cleavage in LexA that is bound to target DNA operator sites. In unbound LexA, the DNA-binding domains sample different conformations. One of these conformations is captured when LexA is bound to operator targets and this precludes interaction by RecA. Hence, the conformational flexibility of unbound LexA is the key element in establishing a co-ordinated SOS response. While LexA exhibits diverse dissociation rates from operators, it interacts extremely rapidly with DNA target sites. Modulation of LexA activity changes the occurrence of persister cells in bacterial populations [Butala 2011]
Activators (+) in Escherichia coli: RecA protein (RecA protein and single-stranded DNA are required for activity being attributed to a Ser/Lys dyad. The LexA protein represses the SOS regulon, which regulates the genes involved in DNA repair. In the presence of single-stranded DNA, the RecA protein interacts with repressor LexA, causing it to undergo an autocatalytic cleavage which disrupts the DNA-binding part of the repressor, and inactivates it. The consequent derepression of the SOS regulon leads to DNA repair) [Little 1994, Horii 1981]; single-stranded DNA (RecA protein and single-stranded DNA are required for activity being attributed to a Ser/Lys dyad. The LexA protein represses the SOS regulon, which regulates the genes involved in DNA repair. In the presence of single-stranded DNA, the RecA interacts with repressor LexA, causing it to undergo an autocatalytic cleavage which disrupts the DNA-binding part of the repressor, and inactivates it. The consequent derepression of the SOS regulon leads to DNA repair) [Little 1994]; serine-119 of repressor LexA activates [Slilaty 1987]; the ssDNA-RecA filament interacts with LexA and activates a self-cleaving activity in LexA [Lee 2008]; overexpression of the SOS-inducible tisAB gene leads to higher levels of LexA repressor both in unirradiated strain AB1157 and throughout the induction period causing a delay in recA mRNA induction [Weel-Sneve 2008]
Inhibitors (-) in Escherichia coli: RecA (DNA repair -inducing treatments activate RecA, which inactivates LexA by a specific cleavage reaction, leading to derepression of the SOS regulon, RecA stimulates the transition of LexA from its noncleavable to its cleavable conformation) [Giese 2008]; LexA protein is the repressor, which, during normal bacterial growth downregulates its own expression [Lee 2008]; RecA (when RecA is bound to the ssDNA, it becomes an active catalyst for the cleavage of the transcriptional repressor LexA, lowering the level of LexA and relieving the repression of the genes required for the damage repair, including its own transcription and that of lexA) [Shimoni 2009]; RecA (stimulates self-cleavage of a scissile peptide bond between Ala84 and Gly85, thereby de-activating LexA. Data indicate that the RecA filament predominately induces self-cleavage in one monomer of the LexA dimer and that the resulting LexALexA/CTD heterodimer is an inactive intermediate, exhibiting weaker DNA binding. RecA cannot induce self-cleavage in LexA that is bound to target DNA operator sites. In unbound LexA, the DNA-binding domains sample different conformations. One of these conformations is captured when LexA is bound to operator targets and this precludes interaction by RecA) [Butala 2011]
Function in Escherichia coli: physiological function (LexA transcriptionally represses recA, LexA also functions as an auto-repressor. It is involved in the repair mechanism called the SOS response as a gene regulator, expression dynamics of various genes in the SOS system, overview) [Shimoni 2009]; physiological function (LexA regulated genes exhibit phenotypic heterogeneity as high level expression is observed in only a small subpopulation of cells. Heterogenous expression is established primarily by stochastic factors and the binding affinity of LexA to SOS boxes. In a lexA defective strain, high level expression of the regulated genes is observed in the large majority of the cells. The simultaneous expression of cka, encoding the pore forming colicin K, and lexA, investigated at the single cell level reveals high level expression of only cka in rare individual cells) [Kamensek 2010]
Post-translational modification in Escherichia coli: proteolytic modification (protein undergoes self-cleavage reaction that requires RecA protein or occurs spontaneously at high pH-value. Cleavage site has two distinct and highly ordered conformations) [Luo 2001]; crosslinked with glutaraldehyde [Giese 2008]
Variants in Escherichia coli: G85D (LexA mutant) [Chattopadhyaya 2004]; S119A (LexA mutant) [Chattopadhyaya 2004]; G85D (change in cleavage site, that blocks autocleavage but has normal active site, crystallization data) [Luo 2001]; L89P/Q92W/E152A/K156A (designed to trap protein in conformation required for cleavage. Crystallization data of tryptic fragment containing amino acids 68202) [Luo 2001]; S119A (change in the active site, but normal cleavage site. Crystallization data of full length protein and of tryptic fragment containing amino acids 68202) [Luo 2001]; K156A (site directed mutagenesis) [Giese 2008]; K156A, L89P, Q92W, E152A quadruple mutant, K156A, Q92W, E152A mutant variant -89, K156A, L89P, E152A mutant variant -92, K156A, L89P, Q92W mutant variant -152, K156A, Q92W mutant variant, Q92W S119A mutant variant, expression of truncated variants [Giese 2008]; S119A (site directed mutagenesis) [Giese 2008]; S119A (one subunit is well-ordered throughout and in the non-cleavable state, whereas the second subunit, whilst disordered in the amino-terminal domain, adopts the cleavable state in the carboxy-terminal domain) [Lee 2008]
Subunits in Escherichia coli: monomer (protein is monomeric in absence of DNA, the operator-bound form of LexA repressor is thought to be a dimer) [Relan 1997, Mohana-Borges 2000]; dimer (binds DNA as homodimer) [Mohana-Borges 2000, Chattopadhyaya 2000, Chattopadhyaya 2004, Kornacker 1998]; monomer [Chattopadhyaya 2000]; interaction of enzyme with DNA motifs recA and yebG. Dissociation rate is 0.045 per s for recA and 0.13 per s for yebG with short-ranged binding potentials showing a stiff hydrogen-bonding network between protein and DNA [Kuhner 2004]; dimer (crystallization data, mutants G85D, S119A, L89P/Q92W/E152A/K156A) [Luo 2001]; x * 22358, calculated from the deduced amino acid sequence [Garriga 1992]; dimer (at pH 7.2) [Sousa 2006]; structure of the LexA tetramer is analysed by fluorescence spectroscopy and light-scattering measurements, circular dichroism experiments, NMR and small angle X-ray scattering analysis, LexA forms tetramers at pH4 but not at pH2.5, LexA repressor is the key regulatory protein of the DNA repair system, the SOS response. When DNA damage occurs, LexA repressor is inactivated by separating its N and C-terminal domains in a pH dependent manner [Sousa 2006]; tetramer (4 * 25000 at pH 2.5, oligomerization at acidic pH) [Sousa 2006]; dimer (under physiological conditions, is cleaved by RecA, dimmers dissociate slowly) [Giese 2008]; dimer (free LexA is predominantly a dimer) [Lee 2008]
Molecular weight in Escherichia coli: 22700 Da (E. coli) [Little 1994, Horii 1981]; 22700 Da (calculation from nucleotide sequence) [Horii 1981]; 50000 Da (gel filtration) [Mohana-Borges 2000]; 22700 Da [Chattopadhyaya 2000]; 22358 Da (x * 22358, calculated from the deduced amino acid sequence) [Garriga 1992]; 25000 Da (4 * 25000 at pH 2.5, oligomerization at acidic pH) [Sousa 2006]; 100000 Da (tetramer, pore-limiting Page at pH 2.5) [Sousa 2006]
pH optimum in Escherichia coli: 7 (binding affinity of LexA repressor for operator is greatest near neutral pH) [Relan 1997]
pH range in Escherichia coli: 3.9-9.3 [Relan 1997]
Temperature optimum in Escherichia coli: 37 °C (assay at) [Little 1994]
pI in Escherichia coli: 6.24 (calculated from the deduced amino acid sequence) [Garriga 1992]; 6.5 [Lee 2008]
pH stability in Escherichia coli: 7 (or above, stable) [Little 1994]
Thermal stability in Escherichia coli: 20 °C (autoproteolysis of the protein occurs with a half-life of roughly 2 h at pH 9.5) [Relan 1997]
Stability in Escherichia coli: At high protein concentrations, at low salt concentrations and at pH values of about 6-7, the protein forms a sticky precipitate that cannot be redissolved, to avoid this, the enzyme is maintained in 200 mM NaCl and the pH is kept at 7 or above [Little 1994]
Storage in Escherichia coli: -70°C, stable [Little 1994]; 5°C, 10 mM PIPES-NaOH, pH 7.0, 0.1 mM EDTA, 10% v/v glycerol, 200 mM NaCl, stable for long periods [Little 1994]
Crystal structure in Escherichia coli: mutants G85D, S119A, L89P/Q92W/E152A/K156A, and tryptic fragments of mutants S119A and L89P/Q92W/E152A/K156A [Luo 2001]; full-length mutant forms show that the LexA linker region, from residues Gln70 to Glu74 is solvent exposed [Lee 2008]; determination of three crystal structures of Escherichia coli LexA in complex with SOS boxes. The DNA-binding domains of the LexA dimer interact with the DNA in the classical fashion of a winged helix-turn-helix motif. The wings of these two DNA binding domains bind to the same minor groove of the DNA. These wing-wing contacts also to fulfill spacer length requirement of its SOS operators [Zhang 2010]
Cloning in Escherichia coli: LexA repressor is overexpressed using Escherichia coli strain JL652 [Relan 1997]; overexpression in Escherichia coli [Sousa 2006]; overexpression in Escherichia coli as wild type, mutants and as truncated proteins [Giese 2008]; When there is no DNA damage, the LexA repressors ensure that both recA and lexA are expressed at low basal levels. Before and after DNA damage the promoter activity of recA is low, yet it exhibits some fluctuations. These fluctuations are due to the low copy number of LexA, which is an auto-repressor. In case that the DNA damage persists, the negative regulation acting on both recA and lexA is eventually removed, and the promoter activity of both genes increases, genetic regulation mechanism, overview [Shimoni 2009]
Purification in Escherichia coli: of the recombinant protein [Sousa 2006]; of the recombinant protein und its truncated variants by Ninitrilotriacetic acid column chromatography [Giese 2008]
Application in Escherichia coli: drug development (the LexA repressor plays a key role in the induction of the SOS response and its importance in regulating responses to stress suggests that it may be exploited as a drug target) [Lee 2008]
Names used in Escherichia coli: LexA repressor [Relan 1997, Mohana-Borges 2000, Chattopadhyaya 2000, Chattopadhyaya 2004, Kornacker 1998, Sousa 2006, Giese 2008, Weel-Sneve 2008]; LexA protein [Sousa 2006]; LexA [Giese 2008, Lee 2008, Weel-Sneve 2008, Shimoni 2009]; LexA transcriptional repressor [Lee 2008]

Protein in Mycobacterium tuberculosis: lexA (P9WHR7) [Smollett 2009, Chandran 2010, Smollett 2012, Chandran 2019]
Substrates and products in Mycobacterium tuberculosis: presence of LexA-Myc is present in cell-free extract from Mycobacterium tuberculosis expressing pKS04 but not pKS04mut1 or pEJMyc. The translational start site for LexA is upstream of residue 1, it is translated from a start codon 57 bp further upstream at the transcriptional start site [Smollett 2009]; qualitative analysis of DNA-binding activities of MtLexA and its mutants, MtLexA binds to dsDNA with the consensus sequence GAAC-N4-GTTT/C. Modeling of the MtLexA-DNA complex, overview. The length of the flanking sequences of bound DNA does not affect DNA binding by LexA. Analysis of autocatalytic cleavage of MtLexA and enzyme mutants [Chandran 2019]
Metals and ions in Mycobacterium tuberculosis: NaCl (variation of the sodium chloride concentration from 25 mM to 1.5 M do not show any significant change in the autoproteolysis of MtLexA) [Chandran 2019]
Function in Mycobacterium tuberculosis: a complex of Mycobacterium tuberculosis LexA and the cognate SOS box is modeled in which the mutual orientation of the two N-terminal domains differs from that in the Escherichia coli LexA-DNA complex, complex structure analysis, overview [Chandran 2019]; physiological function (LexA is a critical protein involved in the bacterial SOS response, which consists of the coordinated activation of a network of genes required for DNA repair and mutagenesis in response to DNA damage. The clinical relevance of the SOS response in bacteria can be attributed not only to its involvement in virulence and mutagenesis, but also in the spread of antibiotic resistance) [Chandran 2019]
Post-translational modification in Mycobacterium tuberculosis: proteolytic modification (the autocatalytic cleavage of MtLexA and the mutant proteins is analyzed, effects of pH and temperature, the enzyme is autocatalytically active at pH 9.5-11.0 and at up to 55°C) [Chandran 2019]
Variants in Mycobacterium tuberculosis: G126D (site-directed mutagenesis, cleavage site mutant) [Chandran 2019]; K197A (site-directed mutagenesis, active site mutant) [Chandran 2019]; S160A (site-directed mutagenesis, active site mutant) [Chandran 2019]
Subunits in Mycobacterium tuberculosis: homodimer (2 * 12000, C-terminal catalytic core, SDS-PAGE) [Chandran 2019]
Molecular weight in Mycobacterium tuberculosis: 27600 Da (Western blotting, Myc-tagged LexA) [Smollett 2009]
pH range in Mycobacterium tuberculosis: 9.5-11 (self-cleavage activity at) [Chandran 2019]
Temperature optimum in Mycobacterium tuberculosis: 37 °C (assay at) [Chandran 2019]
Temperature range in Mycobacterium tuberculosis: 37-55 °C (self-cleavage activity at) [Chandran 2019]
Thermal stability in Mycobacterium tuberculosis: 55 °C (above, melting temperature of wild-type and mutant enzymes) [Chandran 2019]
Crystal structure in Mycobacterium tuberculosis: crystallization of C-terminal domain, space groups P3221 and P31, to 2.9 and 2.75 A resolution, respectively [Chandran 2010]; purified recombinant His-tagged wild-type LexA and mutant enzymes S160A, K197A, and G126D, the isolated C-terminal segment and the N-domain, wild-type LexA diffraction-quality crystals grow by vapour diffusion method in about three months from a drop consisting of 0.002 ml of 6 mg/ml protein solution and 0.002 ml of 100 mM bis-Tris, pH 6.5 or pH 8.5, 100 mM NaCl or 200 mM MgCl2, 5% glycerol, 25% PEG 3350 (form I and form II, respectively). The microbatch-under-oil method is used for crystallization of the C-domain by mixing of 0.002 ml of 10 mg/ml protein solution with 0.002 ml 100 mM Tris-HCl, pH 7.5, 25% glycerol, and 40% v/v pentaerythritol ethoxylate (15/4 EO/OH). Diffraction-quality crystals of the S160A mutant are obtained by microbatch-under-oil method and mixing of 0.002 ml 10 mg/ml protein and 0.002 ml 100 mM bis-Tris, pH 6.5, 200 mM MgCl2, and 25% w/v PEG 3350 (form III), and of mutant K197A by mixing of 0.002 ml 10 mg/ml protein solution with 0.002 ml crystallization solution containing 100 mM HEPES, pH 7.5, 20 mM MgCl2, and 22% w/v polyacrylic acid sodium salt (form IV), while crystals of the G126D mutant are grown from a solution consisting of 0.002 ml of 10 mg/ml protein with 0.002 ml of 100 mM Tris-HCl, pH 8.5, 100 mM sodium acetate trihydrate, and 30% w/v PEG 4000 (form V), mutant crystals grow about 2 months, X-ray diffraction structure determination and analysis at 1.48-2.25 A resolution [Chandran 2019]
Cloning in Mycobacterium tuberculosis: the lexA gene, including its promoter region, cloned into pEJMyc to give pKS04, giving LexA with an in-frame C-terminal Myc tag. Plasmids pKS04, pKS04mut1 (one residue deleted between the possible start codons) and the pEJMyc vector transformed separately into Mycobacterium smegmatis strain mc2155 [Smollett 2009]; expression in Escherichia coli [Chandran 2010]; gene lexA, recombinant expression of His-tagged wild-type LexA and mutant enzymes S160A, K197A, and G126D, the isolated C-terminal segment and the N-domain in Escherichia coli strain BL21(DE3) pLysS [Chandran 2019]
Purification in Mycobacterium tuberculosis: recombinant His-tagged wild-type and mutant enzymes, as well as enzyme fragments from Escherichia coli strain BL21(DE3) pLysS by nickel affinity chromatography and gel filtration, to over 95% purity [Chandran 2019]
Names used in Mycobacterium tuberculosis: LexA [Smollett 2009]; MtLexA [Chandran 2019]

Protein in Synechocystis sp.: studied in [Lee 2008, Patterson-Fortin 2008, Oliveira 2011]
Substrates and products in Synechocystis sp.: LexA paralogue can activate transcription [Lee 2008]; LexA interacts with its own promoter. LexA-orthologue binds as a dimer to 12 bp direct repeats containing a CTA-N9-CTA sequence conserved in two target genes, lexA and crhR. Recombinant LexA does not bind the crhR transcript, it binds non-specifically to RNA and consequently does not appear to exert its effect on gene expression at the post-transcriptional level. Recombinant LexA binds the crhR gene as a dimer [Patterson-Fortin 2008]
Expression in Synechocystis sp.: LexA is under posttranscriptional control [Oliveira 2011]
Localisation in Synechocystis sp.: cytoplasm (specifically and predominantly localized in the core region of the cytoplasm, with a rather ristricted diffusion toward outer regions of the cell, and decorates the DNA in an evenly distributed pattern) [Oliveira 2011]
Post-translational modification in Synechocystis sp.: LexA undergoes posttranslational modifications resulting in protein species with different pI values [Oliveira 2011]
Subunits in Synechocystis sp.: LexA exists predominately as a monomer in solution and dimerizes upon binding to its DNA targets. The C-terminal domain is important for protein dimerization [Patterson-Fortin 2008]
Molecular weight in Synechocystis sp.: 29300 Da (recombinant LexA) [Patterson-Fortin 2008]
pI in Synechocystis sp.: 5.6 (and 5.8 and 6.1, isoelectric focusing) [Oliveira 2011]; 5.8 (calculated) [Oliveira 2011]; 5.8 (and 5.6 and 6.1, isoelectric focusing) [Oliveira 2011]; 6.1 (and 5.6 and 5.8, isoelectric focusing) [Oliveira 2011]
Cloning in Synechocystis sp.: the amino-terminal DNA binding domain of LexA and full-length LexA ligated into pRSETB vector DNA producing pNLexA which expresses a recombinant 11.4 kDa HIS-LexA polypeptide encoding the N-terminal DNA binding domain. Expression of plasmid constructs in Escherichia coli strains DH5alpha and JM109 [Patterson-Fortin 2008]
Purification in Synechocystis sp.: the amino-terminal DNA binding domain of LexA and full-length LexA [Patterson-Fortin 2008]
Names used in Synechocystis sp.: LexA [Lee 2008, Patterson-Fortin 2008]; LexA transcriptional repressor [Lee 2008]

Protein in Bacillus thuringiensis serovar israelensis: Q3ET60 (G9842) [Fornelos 2015]
Natural substrates and products in Bacillus thuringiensis serovar israelensis: LexA binds to dinBox1 and to half-site dinBox1b in the SOS boxes in the lysogenic promoter P1 of phage GIL01. The dinBox1 is a 14-bp long sequence in the P1 promoter region that is similar to the consensus LexA binding site in Bacillus subtilis (CGAAC(n)4GTTCG). Transcription from promoter P1 is regulated by host LexA and phage-borne factors [Fornelos 2015]
Activators (+) in Bacillus thuringiensis serovar israelensis: GIL01 phage gp7 protein (LexA is unable to efficiently repress GIL01 transcription unless the small phage-encoded protein gp7 is also present. Phage protein gp7 forms a stable complex with LexA that enhances LexA binding to phage and cellular SOS sites and interferes with RecA-mediated auto-cleavage of LexA, the key step in the initiation of the SOS response. Gp7 does not bind DNA, alone or when complexed with LexA. Gp7 interacts with LexA at dinBox1 and dinBox1b and Gp7 induces a LexA conformation that favors DNA binding but disfavors LexA auto-cleavage, thereby altering the dynamics of the cellular SOS response. Gp7 increases the apparent binding capacity of LexA for din-Box1 and dinBox1b. Gp7 represses promoter P1 and prevents its SOS induction in vivo. gp7 repression of P1 is LexA-dependent) [Fornelos 2015]; LexA activation by activated RecA-dependent proteolytic self-cleavage [Fornelos 2015]
Function in Bacillus thuringiensis serovar israelensis: physiological function (the SOS response in Eubacteria is a global response to DNA damage and its activation is increasingly associated with the movement of mobile genetic elements. The temperate phage GIL01, a parasite of the bacterium, is induced into lytic growth using the host's SOS response to genomic stress. LexA, the SOS transcription factor, represses bacteriophage transcription by binding to a set of SOS boxes in the lysogenic promoter P1. LexA is unable to efficiently repress GIL01 transcription unless the small phage-encoded protein gp7 is also present. Phage protein gp7 forms a stable complex with LexA that enhances LexA binding to phage and cellular SOS sites and interferes with RecA-mediated auto-cleavage of LexA, the key step in the initiation of the SOS response. Gp7 does not bind DNA, alone or when complexed with LexA. Gp7 interacts with LexA at dinBox1 and dinBox1b and Gp7 induces a LexA conformation that favors DNA binding but disfavors LexA auto-cleavage, thereby altering the dynamics of the cellular SOS response. Gp7 increases the apparent binding capacity of LexA for din-Box1 and dinBox1b) [Fornelos 2015]
Post-translational modification in Bacillus thuringiensis serovar israelensis: proteolytic modification (recombinant activated RecA-dependent LexA repressor self-cleavage) [Fornelos 2015]
pH optimum in Bacillus thuringiensis serovar israelensis: 7.4 (assay at) [Fornelos 2015]
Temperature optimum in Bacillus thuringiensis serovar israelensis: 37 °C (assay at) [Fornelos 2015]
Cloning in Bacillus thuringiensis serovar israelensis: gene lexA, overexpression of His6-tagged enzyme in Escherichia coli strain M15 [Fornelos 2015]
Purification in Bacillus thuringiensis serovar israelensis: recombinant His6-tagged enzyme from Escherichia coli strain M15 by nickel affinity chromatography and ultrafiltration [Fornelos 2015]
Names used in Bacillus thuringiensis serovar israelensis: LexA [Fornelos 2015]

References:
[Little 1994] Little, J.W.; Kim, B.; Roland, K.L.; Smith, M.H.; Lin, L.L.; Slilaty, S.N. Cleavage of LexA repressor (1994), Methods Enzymol., 244, 266-284.
[Slilaty 1987] Slilaty, S.N.; Little, J.W. Lysine-156 and serine-119 are required for LexA repressor cleavage: a possible mechanism (1987), Proc. Natl. Acad. Sci. USA, 84, 3987-3991.
[Horii 1981] Horii, T.; Ogawa, T.; Ogawa, H. Nucleotide sequence of the lexA gene of E. coli (1981), Cell, 23, 689-697.
[Kim 1993] Kim, B.; Little, J.W. LexA and lambda Cl repressors as enzymes: specific cleavage in an intermolecular reaction (1993), Cell, 73, 1165-1173.
[Relan 1997] Relan, N.K.; Jenuwine, E.S.; Gumbs, O.H.; Shaner, S.L. Preferential interactions of the Escherichia coli LexA repressor with anions and protons are coupled to binding the recA operator (1997), Biochemistry, 36, 1077-1084.
[Mohana-Borges 2000] Mohana-Borges, R.; Pacheco, A.B.; Sousa, F.J.; Foguel, D.; Almeida, D.F.; Silva, J.L. LexA repressor forms stable dimers in solution. The role of specific DNA in tightening protein-protein interactions (2000), J. Biol. Chem., 275, 4708-4712.
[Chattopadhyaya 2000] Chattopadhyaya, R.; Ghosh, K.; Namboodiri, V.M. Model of a LexA repressor dimer bound to recA operator (2000), J. Biomol. Struct. Dyn., 18, 181-197.
[Chattopadhyaya 2004] Chattopadhyaya, R.; Pal, A. Improved Model of a LexA Repressor Dimer Bound to recA Operator (2004), J. Biomol. Struct. Dyn., 21, 681-690.
[Kornacker 1998] Kornacker, M.G.; Remsburg, B.; Menzel, R. Gene activation by the AraC protein can be inhibited by DNA looping between AraC and a LexA repressor that interacts with AraC: possible applications as a two-hybrid system (1998), Mol. Microbiol., 30, 615-624.
[Kuhner 2004] Kuhner, F.; Costa, L.T.; Bisch, P.M.; Thalhammer, S.; Heckl, W.M.; Gaub, H.E. LexA-DNA bond strength by single molecule force spectroscopy (2004), Biophys. J., 87, 2683-2690.
[Luo 2001] Luo, Y.; Pfuetzner, R.A.; Mosiman, S. Crystal structure of LexA: A conformational switch for regulation of self-cleavage (2001), Cell, 106, 585-594.
[Garriga 1992] Garriga, X.; Calero, S.; Barbe, J. Nucleotide sequence analysis and comparison of the lexA genes from Salmonella typhimurium, Erwinia carotovora, Pseudomonas aeruginosa and Pseudomonas putida (1992), Mol. Gen. Genet., 236, 125-134.
[Sousa 2006] Sousa, F.J.; Lima, L.M.; Pacheco, A.B.; Oliveira, C.L.; Torriani, I.; Almeida, D.F.; Foguel, D.; Silva, J.L.; Mohana-Borges, R. Tetramerization of the LexA repressor in solution: implications for gene regulation of the E.coli SOS system at acidic pH (2006), J. Mol. Biol., 359, 1059-1074.
[Giese 2008] Giese, K.C.; Michalowski, C.B.; Little, J.W. RecA-dependent cleavage of LexA dimers (2008), J. Mol. Biol., 377, 148-161.
[Lee 2008] Lee, T.; James, M.N. 1.2.ANG.-resolution crystal structures reveal the second tetrahedral intermediates of streptogrisin B (SGPB) (2008), Biochim. Biophys. Acta, 1784, 319-334.
[Patterson-Fortin 2008] Patterson-Fortin, L.M.; Owttrim, G.W. A Synechocystis LexA-orthologue binds direct repeats in target genes (2008), FEBS Lett., 582, 2424-2430.
[Smollett 2009] Smollett, K.L.; Fivian-Hughes, A.S.; Smith, J.E.; Chang, A.; Rao, T.; Davis, E.O. Experimental determination of translational start sites resolves uncertainties in genomic open reading frame predictions - application to Mycobacterium tuberculosis (2009), Microbiology, 155, 186-197.
[Weel-Sneve 2008] Weel-Sneve, R.; Bjoras, M.; Kristiansen, K.I. Overexpression of the LexA-regulated tisAB RNA in E. coli inhibits SOS functions; implications for regulation of the SOS response (2008), Nucleic Acids Res., 36, 6249-6259.
[Shimoni 2009] Shimoni, Y.; Altuvia, S.; Margalit, H.; Biham, O. Stochastic analysis of the SOS response in Escherichia coli (2009), PLoS ONE, 4, e5363.
[Chandran 2010] Chandran, A.; Prabu, J.; Manjunath, G.; Patil, K.; Muniyappa, K.; Vijayan, M. Crystallization and preliminary X-ray studies of the C-terminal domain of Mycobacterium tuberculosis LexA (2010), Acta Crystallogr. Sect. F, 66, 1093-1095.
[Kamensek 2010] Kamensek, S.; Podlesek, Z.; Gillor, O.; Zgur-Bertok, D. Genes regulated by the Escherichia coli SOS repressor LexA exhibit heterogeneous expression (2010), BMC Microbiol., 10, 283.
[Oliveira 2011] Oliveira, P.; Lindblad, P. Novel insights into the regulation of LexA in the cyanobacterium Synechocystis sp. strain PCC 6803 (2011), J. Bacteriol., 193, 3804-3814.
[Zhang 2010] Zhang, A.; Pigli, Y.; Rice, P. Structure of the LexA-DNA complex and implications for SOS box measurement (2010), Nature, 466, 883-886.
[Butala 2011] Butala, M.; Klose, D.; Hodnik, V.; Rems, A.; Podlesek, Z.; Klare, J.P.; Anderluh, G.; Busby, S.J.; Steinhoff, H.J.; Zgur-Bertok, D. Interconversion between bound and free conformations of LexA orchestrates the bacterial SOS response (2011), Nucleic Acids Res., 39, 6546-6557.
[Smollett 2012] Smollett, K.L.; Smith, K.M.; Kahramanoglou, C.; Arnvig, K.B.; Buxton, R.S.; Davis, E.O. Global analysis of the regulon of the transcriptional repressor LexA, a key component of SOS response in Mycobacterium tuberculosis (2012), J. Biol. Chem., 287, 22004-22014.
[Chandran 2019] Chandran, A.; Srikalaivani, R.; Paul, A.; Vijayan, M. Biochemical characterization of Mycobacterium tuberculosis LexA and structural studies of its C-terminal segment (2019), Acta Crystallogr. Sect. D, 75, 41-55 .
[Fornelos 2015] Fornelos, N.; Butala, M.; Hodnik, V.; Anderluh, G.; Bamford, J.K.; Salas, M. Bacteriophage GIL01 gp7 interacts with host LexA repressor to enhance DNA binding and inhibit RecA-mediated auto-cleavage (2015), Nucleic Acids Res., 43, 7315-7329 .